# TM0766 regulon

Organism: Thermosipho melanesiensis BI429
Source: RegPrecise 3
Regulator type: Transcription factor
Regulation mode: repressor
Size: 5 genes in 1 operons
Method: comparative genomics reconstruction; positions are relative to the first gene's start codon

Regulated operons:
- TM0766-TM0765-TM0764-Tmel_1130-TM0763. Site: CTGTAATAGTATAATATTACAG at -54 (score 7.5). Genes: TM0766 (Tmel_1133): hypothetical regulator TM0766, GntR family; TM0765 (Tmel_1132): hypothetical ABC transporter, ATP-binding protein; TM0764 (Tmel_1131): Hypothetical ABC transporter, permease protein; Tmel_1130: hypothetical protein; TM0763 (Tmel_1129): protein of unknown function DUF74.

Biological process: Hypothetical ABC transporter
Regulator family: GntR/Others
Regulator locus tag: Tmel_1133
Regulog: TM0766 - Thermotogales
